RHEA:43440: sphinganine + hexadecanoate = N-hexadecanoylsphinganine + H2O

Left side:
- sphinganine [sphinganine(1+)]: CHEBI:57817; formula C18H40NO2, charge 1; SMILES CCCCCCCCCCCCCCC[C@@H](O)[C@@H]([NH3+])CO
- hexadecanoate: CHEBI:7896; formula C16H31O2, charge -1; SMILES CCCCCCCCCCCCCCCC(=O)[O-]
Right side:
- N-hexadecanoylsphinganine: CHEBI:67042; formula C34H69NO3, charge 0; SMILES CCCCCCCCCCCCCCCC(=O)N[C@@H](CO)[C@H](O)CCCCCCCCCCCCCCC
- H2O [water]: CHEBI:15377; formula H2O, charge 0; SMILES O
Reaction SMILES (left to right): CCCCCCCCCCCCCCC[C@@H](O)[C@@H]([NH3+])CO.CCCCCCCCCCCCCCCC(=O)[O-]>>CCCCCCCCCCCCCCCC(=O)N[C@@H](CO)[C@H](O)CCCCCCCCCCCCCCC.[H]O[H]
Status: approved, chemically balanced.
Specific form of: an N-acylsphinganine + H2O = sphinganine + a fatty acid (RHEA:33551)

Enzymes curated in Swiss-Prot (5 proteins, 4 organisms):
- Mus musculus (Mouse): Asah2, Neutral ceramidase (Q9JHE3; physiological direction right-to-left; experimental; PMID:10652340)
- Rattus norvegicus (Rat): Asah2, Neutral ceramidase (Q91XT9; physiological direction right-to-left; experimental; PMID:10488143, PMID:11328816)
- Saccharomyces cerevisiae (strain ATCC 204508 / S288c) (Baker's yeast): YPC1, Alkaline ceramidase YPC1 (P38298; physiological direction left-to-right; experimental; PMID:10900202); YDC1, Alkaline ceramidase YDC1 (Q02896; physiological direction left-to-right; experimental; PMID:10900202)
- Homo sapiens (Human): ASAH2, Neutral ceramidase (Q9NR71; physiological direction right-to-left; by similarity)

Literature: PMID:10652340, PMID:10900202
